MNXR185569: reaction in the MetaNetX namespace

Reaction: TusA-L-cysteine-S-thiosulfonates = DsrE3A-L-cysteine-S-thiosulfonates
Mass and charge balanced.
Compounds:
- TusA-L-cysteine-S-thiosulfonates (MNXM1091414; seedM:cpd36570), C3H5NO4S3*2, charge 0, SMILES [*][NH2+][C@@H](CSSS(=O)(=O)[O-])C([*])=O
- DsrE3A-L-cysteine-S-thiosulfonates (MNXM1091453; seedM:cpd36944), C3H5NO4S3*2, charge 0, SMILES [*][NH2+][C@@H](CSSS(=O)(=O)[O-])C([*])=O

The same reaction in each source database:
- ModelSEED rxn44150: DsrE3A-L-cysteine-S-thiosulfonates = TusA-L-cysteine-S-thiosulfonates
